BioModels MODEL1006230032: Yamaguchi1996_MyocardialCa2

Publication: PMID 8967394

This a model from the article:
Constancy and variability of contractile efficiency as a function of calcium and cross-bridge kinetics: simulation.
Yamaguchi H, Takaki M, Matsubara H, Yasuhara S, Suga H. Am J Physiol 1996 Apr;270(4 Pt 2):H1501-8 8967394 ,
Abstract:
We simulated myocardial Ca2+ (Ca) and cross-bridge (CB) kinetics to get insight into the experimentally observed constancy and variability of cardiac contractile efficiency in generating total mechanical energy under various inotropic and pathological conditions. The simulation consisted of a Ca transient, Ca association and dissociation rate constants of troponin C, and CB on and off rate constants. We evaluated sarcomere isometric twitch contractions at a constant muscle length. We assumed that each CB cycle hydrolyzes one ATP and that the force-length area (FLA) quantifies the total mechanical energy generated by CB cycles in a twitch contraction. FLA is a linear version of pressure-volume area, which quantifies the total mechanical energy of cardiac twitch contraction and correlates linearly with cardiac oxygen consumption (H. Suga, Physiol. Rev. 70: 247-277, 1990). The simulation shows that the contractile efficiency varies with changes in the Ca transient and Ca and CB kinetics except when they simultaneously speed up or slow down proportionally. These results point to possible mechanisms underlying the constancy and variability of cardiac contractile efficiency.
This model was taken from the CellML repository and automatically converted to SBML.
The original model was: Yamaguchi H, Takaki M, Matsubara H, Yasuhara S, Suga H. (1996) - version=1.0
The original CellML model was created by:
Geoffrey Nunns
The University of Auckland


Rules and equations
- d(TnCa)/dt = k_1 * Ca_t * (Total_Tn - TnCa) - k_2 * TnCa
- d(CB_on)/dt = f * TnCa * (Total_CB - CB_on) - g * CB_on
- d(CumCB_on)/dt = f * TnCa * (Total_CB - CB_on)
- d(CumCB_off)/dt = g * CB_on
- d(FTI)/dt = F
- Ca_t = {Ca_max * (1 + sin(pi * (t / D_Ca - 0.15) / 0.3)) / 2 if t >= 0 and t < 0.3 * D_Ca; Ca_max * (1 - sin(pi * (t / D_Ca - 0.65) / 0.7)) / 2 if t >= 0.3 * D_Ca and t < D_Ca; otherwise 0}
- F = CB_on * phi
- FLA = F_max * s * (L - L_0)
- ATP = CumCB_on_end
- ATP_energy = ATP * epsilon
- Efficiency = FLA / ATP_energy
- Economy = phi / epsilon * 1 / g

Parameters
t; D_Ca = 0.1; k_1 = 40; k_2 = 20; f = 10; g = 10; Ca_max = 1; Total_Tn = 1; Total_CB = 1; TnCa = 0; CB_on = 0; CumCB_on = 0
CumCB_off = 0; FTI = 0; phi = 1; s = 1; L = 1; L_0 = 0; F_max = 0.228; epsilon = 1; CumCB_on_end = 1